Reaction: 2 H(+) (MNXM1) [side 1] + sulfate (MNXM58) [side 2] + 2 Cytochrome c2 (MNXM731962) [side 1] = sulfite (MNXM726339) [side 2] + 2 Cytochrome c3 (MNXM731953) [side 1] + H2O (WATER) [side 2]
Mass and charge balanced. Transport between compartments.
Compounds:
- H(+) (MNXM1; mnx:PROTON), H, charge 1, SMILES [H+]
- sulfate (MNXM58; chebi:16189), O4S, charge -2, SMILES O=S(=O)([O-])[O-]
- Cytochrome c2 (MNXM731962; seedM:cpd00110), C42H42FeN8O8S2*4, charge -2, SMILES [*]NC(=O)[C@H](CSC(C)C1=C(C)C2=N/C1=C\C1=C(C)C(CCC(=O)[O-])=C3/C=C4\N=C(/C=C5/C(C)=C(C(C)SC[C@H](NC([*])=O)C(=O)N[*])/C(=C/2)N5[Fe]N13)C(C)=C4CCC(=O)[O-])NC([*])=O
- sulfite (MNXM726339; chebi:17359), O3S, charge -2, SMILES O=S([O-])[O-]
- Cytochrome c3 (MNXM731953; seedM:cpd00109), C42H42FeN8O8S2*4, charge -1, SMILES [*]NC(=O)[C@H](CSC(C)C1=C(C)C2=N/C1=C\C1=C(C)C(CCC(=O)[O-])=C3/C=C4\N=C(/C=C5/C(C)=C(C(C)SC[C@H](NC([*])=O)C(=O)N[*])/C(=C/2)N5[Fe+]N13)C(C)=C4CCC(=O)[O-])NC([*])=O
- H2O (WATER; mnx:WATER), H2O, charge 0, SMILES [H]O[H]

The same reaction in each source database:
- ModelSEED: H2O [inside] + Sulfite [inside] + 2 Cytochrome c3+ [outside] = Sulfate [inside] + 3 H+ [outside] + 2 Cytochrome c2+ [outside]
- ModelSEED: H2O [inside] + Sulfite [inside] + 2 Cytochrome c3+ [outside] = Sulfate [inside] + 3 H+ [inside] + 2 Cytochrome c2+ [outside]

Names: L-aspartate oxidase; ASPO8; Sulfite dehydrogenase; SO3De; sulfite dehydrogenase (cytochrome)
EC numbers: 1.8.2.1 (sulfite dehydrogenase (cytochrome))
Source identifiers: ModelSEED rxn13664, ModelSEED rxn39092
MetaNetX MNXR151756
